Pathway figure: Bile acids alter the subcellular localization of CNT2 (concentrative nucleoside cotransporter) and increase CNT2-related transport activity in liver parenchymal cells
Paper: Bile acids alter the subcellular localization of CNT2 (concentrative nucleoside cotransporter) and increase CNT2-related transport activity in liver parenchymal cells. Sonia Fernández-Veledo, et al. Biochem J. 2006 Apr 15;395(Pt 2):337-344. PMC1422760, F7

Caption: Based on inhibitor studies, a model for the activation of CNT2 transporter function triggered by TCA is shown. The inhibitors used to generate the data shown in are also included, as well as their targets, thus defining the transduction pathway implicated in this response. TCA treatment increases the abundance of CNT2 at the plasma membrane. From the in vivo tagged-CNT2 assays shown in (C), it is deduced that CNT2 translocation is increased. It is likely that, as in the case of BSEP translocation into the apical membrane, TCA transport into cells is required. Nevertheless, Fao cells which are highly responsive to TCA treatment, do not express the major bile acid transporter NTCP, although there is evidence of transporter-mediated TCA uptake, which may be mediated by OATP (organic anion transporter polypeptide) transporters (results not shown). For this reason the molecular identity of the TCA carrier protein has been omitted.
